MNXR168612: acyl-CoA (9+3)-desaturase

Reaction: (9Z,12Z)-hexadecadienoyl-CoA (MNXM10467) + 2 Fe(III)-[cytochrome b5] (MNXM1090126) + 2 H2O (WATER) = 2 Fe(II)-[cytochrome b5] (MNXM1090125) + (9Z)-hexadecenoyl-CoA (MNXM1364251) + O2 (MNXM735438)
Not balanced or not checked.
Compounds:
- (9Z,12Z)-hexadecadienoyl-CoA (MNXM10467; chebi:76552), C37H58N7O17P3S, charge -4, SMILES CCC/C=C\C/C=C\CCCCCCCC(=O)SCCNC(=O)CCNC(=O)[C@H](O)C(C)(C)COP(=O)([O-])OP(=O)([O-])OC[C@H]1O[C@@H](N2C=NC3=C2N=CN=C3N)[C@H](O)[C@@H]1OP(=O)([O-])[O-]
- Fe(III)-[cytochrome b5] (MNXM1090126; rheaG:10439)
- H2O (WATER; mnx:WATER), H2O, charge 0, SMILES [H]O[H]
- Fe(II)-[cytochrome b5] (MNXM1090125; rheaG:10438)
- (9Z)-hexadecenoyl-CoA (MNXM1364251; chebi:61540), C37H60N7O17P3S, charge -4, SMILES CCCCCC/C=C\CCCCCCCC(=O)SCCNC(=O)CCNC(=O)[C@H](O)C(C)(C)COP(=O)([O-])OP(=O)([O-])OC[C@H]1O[C@@H](N2C=NC3=C2N=CN=C3N)[C@H](O)[C@@H]1OP(=O)([O-])[O-]
- O2 (MNXM735438; chebi:15379), O2, charge 0, SMILES O=O
EC numbers: 1.14.19.6 (acyl-CoA (9+3)-desaturase)

The same reaction in each source database:
- Rhea 45096: (9Z)-hexadecenoyl-CoA + 2 Fe(II)-[cytochrome b5] + O2 + 2 H(+) = (9Z,12Z)-hexadecadienoyl-CoA + 2 Fe(III)-[cytochrome b5] + 2 H2O
